Ortholog: Fur family transcriptional regulator, iron response regulator
KEGG ortholog K09826
Symbol: irr
